Cycloserine
Rattus norvegicus, Comparative Toxicogenomics Database, MeSH D003523

Cycloserine results in increased expression of protein:
- Egr1 (PMID 19144966)

Interactions in context:
- Cycloserine promotes the reaction [Clozapine results in increased expression of FOS mRNA] (PMID 12464447)
- Cycloserine inhibits the reaction [Clozapine results in increased expression of HOMER1 mRNA] (PMID 12464447)
- Cycloserine inhibits the reaction [Haloperidol results in increased expression of HOMER1 mRNA] (PMID 12464447)
- Cycloserine inhibits the reaction [Dronabinol results in increased activity of MAPK1 protein] (PMID 11903061)
- Cycloserine inhibits the reaction [Dronabinol results in increased activity of MAPK3 protein] (PMID 11903061)

Effects on cell and tissue processes:
- Cycloserine inhibits the reaction [nickel chloride affects positive regulation of apoptotic process], in Kidney Tubules, Proximal, Cell Line (PMID 24448832)
- Cycloserine inhibits the reaction [nickel chloride affects response to toxic substance], in Kidney Tubules, Proximal, Cell Line (PMID 24448832)
